superpathway of guanosine nucleotides de novo biosynthesis II (PWY-6125)

Organism: Pseudomonas aeruginosa PAO1
Source: PAMDB

Reactions of these enzymes among the pathway's metabolites:
1. L-glutamine + H2O => L-glutamate + ammonium; enzyme: probable glutamine amidotransferase (PA3459)
2. dGDP + Adenosine triphosphate => Adenosine diphosphate + dGTP + ADP; enzyme: Nucleoside diphosphate kinase (ndk)
3. GDP + ATP => GTP + ADP; enzyme: Nucleoside diphosphate kinase (ndk)

Proteins:
Inosine-5'-monophosphate dehydrogenase (guaB, PA3770); probable glutamine amidotransferase pauD1 (spuA, PA0297); probable glutamine amidotransferase (PA0531); probable glutamine amidotransferase (PA3459); GMP synthase [glutamine-hydrolyzing] (guaA, PA3769); Guanylate kinase (gmk, PA5336); Anaerobic ribonucleoside-triphosphate reductase (nrdD, PA1920); Ribonucleoside-diphosphate reductase 1 subunit alpha (nrdA, PA1156); Ribonucleoside-diphosphate reductase 1 subunit beta (nrdB, PA1155); Nucleoside diphosphate kinase (ndk, PA3807)

Metabolites:
dGTP; dGDP; GTP; GDP; ADP; L-glutamine; L-glutamate; ATP; ammonium; GMP; AMP; diphosphate; NAD+; H2O; IMP; XMP; NADH; H+